OptFlux repository model iMA871: Chitin hydrolysis
Organism: an organism that the file does not name
5 reactions and 22 genes.

1. Chitin deacetylase, EC 3.5.1.41
   H2O_H2O + Chitin → Chitosan + Acetate_C2H4O2  (cytoplasm)
   Genes: (g45285 or g173767) or g186040

2. N-Acetyl-beta-glucosaminidase, EC 3.2.1.52
   H2O_H2O + Chitin → N-Acetyl-D-glucosamine_C8H15NO6  (cytoplasm)
   Genes: g36363 or (g121359 and g54398)

3. N-acetylglucosamine deacetylase, EC 3.5.1.33
   H2O_H2O + N-Acetyl-D-glucosamine_C8H15NO6 → D-Glucosamine_C6H13NO5 + Acetate_C2H4O2  (cytoplasm)
   Genes: g199058 or g126860

4. Hexokinase (hxk), EC 2.7.1.1
   ATP_C10H16N5O13P3 + D-Glucosamine_C6H13NO5 → D-Glucosamine 6-phosphate_C6H14NO8P + ADP_C10H15N5O10P2  (cytoplasm)
   Genes: (g55651 or g134301) or g50817

5. Chitinase (Endochitinase), EC 3.2.1.14
   H2O_H2O + Chitin → N-Acetyl-D-glucosamine_C8H15NO6  (cytoplasm)
   Genes: (((((((((g170148 or g197446) or g196559) or g129219) or g190616) or g38015) or g119587) or g127214) or g189361) or g40367) or g122923

Genes: g45285, g173767, g186040, g55651, g134301, g50817, g199058, g126860, g36363, g121359, g54398, g170148, g197446, g196559, g129219, g190616, g38015, g119587, g127214, g189361, g40367, g122923